# ynaB to ynaC operon

Organism: Bacillus subtilis 168
Source: SubtiWiki

Genes in order:
1. ynaB (BSU_17500): unknown
2. ynaC (BSU_17510): unknown
